Reaction: diphosphate + 3 H(+) + presilphiperfolan-8beta-ol = farnesyl diphosphate + H2O
Mass and charge balanced.

The same reaction in each source database:
- SABIO-RK: H2O + trans,trans-Farnesyl diphosphate = Diphosphate + Presilphiperfolan-8beta-ol

Names: presilphiperfolanol synthase
EC numbers: 4.2.3.74 (presilphiperfolanol synthase)
Source identifiers: SABIO-RK 15400
MetaNetX MNXR196267
